Transcription factor: E2f1 (E2F transcription factor 1)
Species: Mus musculus
Database: TRRUST v2
Content: regulatory links found by sentence-based text mining and checked by hand

Activated targets (18):
- Atm (ataxia telangiectasia mutated): PMID 12527885
- Bid (BH3 interacting domain death agonist): PMID 15240700
- Bmi1 (Bmi1 proto-oncogene, polycomb ring finger): PMID 16582100
- Cdkn1a (cyclin dependent kinase inhibitor 1A): PMID 9191053
- Cdkn2a (cyclin dependent kinase inhibitor 2A): PMID 16869767, 11062467
- Cdkn2c (cyclin dependent kinase inhibitor 2C): PMID 22504641
- Ddb2 (damage specific DNA binding protein 2): PMID 17173070
- Egr1 (early growth response 1): PMID 24619556
- Fbn2 (fibrillin 2): PMID 19142862
- Hmga1 (high mobility group AT-hook 1): PMID 22389255
- Mycn (Mycn proto-oncogene, bHLH transcription factor): PMID 16582100, 16931907
- Myh10 (myosin, heavy polypeptide 10, non-muscle): PMID 8931991
- Nox4 (NADPH oxidase 4): PMID 18554521
- Npat (nuclear protein in the AT region): PMID 12665581
- Pcna (proliferating cell nuclear antigen): PMID 9649317
- Pola1 (polymerase (DNA directed), alpha 1): PMID 9649317
- Pura (purine rich element binding protein A): PMID 16741925
- Siva1 (SIVA1, apoptosis-inducing factor): PMID 15105421

Repressed targets (14):
- Dlx1 (distal-less homeobox 1): PMID 22699903
- Pdk4 (pyruvate dehydrogenase kinase, isoenzyme 4): PMID 21625432
- Vegfa (vascular endothelial growth factor A): PMID 16835303
- Hinfp (histone H4 transcription factor): PMID 17826007
- Trp53 (transformation related protein 53): PMID 8557038, 11314026
- Mcl1 (myeloid cell leukemia sequence 1): PMID 11857079
- Nrp1 (neuropilin 1): PMID 17178835
- Bin1 (bridging integrator 1): PMID 18348166
- Tlr3 (toll-like receptor 3): PMID 22310660
- Ccnd1 (cyclin D1): PMID 10611246, 9584162
- Dlx2 (distal-less homeobox 2): PMID 22699903
- Bcl2 (B cell leukemia/lymphoma 2): PMID 11704823
- Dnmt1 (DNA methyltransferase 1): PMID 12799438, 15867357
- Rb1 (RB transcriptional corepressor 1): PMID 16738312

Targets reported both ways (1):
- Tapbp (TAP binding protein): PMID 20663889

Targets, direction not stated (16):
- Apaf1 (apoptotic peptidase activating factor 1): PMID 11389439, 18524851, 18951482
- Atp6v1e2 (ATPase, H+ transporting, lysosomal V1 subunit E2): PMID 23229955
- Ccna2 (cyclin A2): PMID 18037966
- Dhfr (dihydrofolate reductase): PMID 8441401
- Gins3 (GINS complex subunit 3): PMID 17127213
- Mcm8 (minichromosome maintenance 8 homologous recombination repair factor): PMID 16325355
- Mertk (MER proto-oncogene tyrosine kinase): PMID 12153576
- Mxd3 (Max dimerization protein 3): PMID 12444919
- Nfe2l2 (nuclear factor, erythroid derived 2, like 2): PMID 11160729
- Nfkb1 (nuclear factor of kappa light polypeptide gene enhancer in B cells 1, p105): PMID 19250292
- Nos2 (nitric oxide synthase 2, inducible): PMID 19250292
- Pdgfra (platelet derived growth factor receptor, alpha polypeptide): PMID 18323664
- Tgfb2 (transforming growth factor, beta 2): PMID 15290353
- Tk1 (thymidine kinase 1): PMID 8114719
- Tpt1 (tumor protein, translationally-controlled 1): PMID 15048076
- Trp73 (transformation related protein 73): PMID 11034215
